Secondary Metabolites: Enterobacterial Common Antigen Biosynthesis 2 (SMP0002059, PW002045)

Organism: Escherichia coli
Category: Metabolite Pathway / Metabolic

Description:
The biosynthesis of a enterobacterial common antigen can begin with a di-trans,octa-cis-undecaprenyl phosphate interacts with a Uridine diphosphate-N-acetylglucosamine through undecaprenyl-phosphate α-N-acetylglucosaminyl transferase resulting in a N-acetyl-α-D-glucosaminyl-diphospho-ditrans,octacis-undecaprenol and a Uridine 5'-monophosphate. The N-acetyl-α-D-glucosaminyl-diphospho-ditrans,octacis-undecaprenol then reacts with an UDP-ManNAcA from the Amino sugar and nucleotide sugar metabolism pathway. This reaction is metabolized by a UDP-N-acetyl-D-mannosaminuronic acid transferase resulting in a uridine 5' diphosphate, a hydrogen ion and a Undecaprenyl N-acetyl-glucosaminyl-N-acetyl-mannosaminuronate-4-acetamido-4,6-dideoxy-D-galactose pyrophosphate. Glucose 1 phosphate can be metabolize by interacting with a hydrogen ion and a thymidine 5-triphosphate by either reacting with a dTDP-glucose pyrophosphorylase or a dTDP-glucose pyrophosphorylase 2 resulting in the release of a pyrophosphate and a dTDP-D-glucose. The latter compound is then dehydrated through an dTDP-glucose 4,6-dehydratase 2 resulting in water and dTDP-4-dehydro-6-deoxy-D-glucose. The latter compound interacts with L-glutamic acid through a dTDP-4-dehydro-6-deoxy-D-glucose transaminase resulting in the release of oxoglutaric acid and dTDP-thomosamine. The latter compound interacts with acetyl-coa through a dTDP-fucosamine acetyltransferase resulting in a Coenzyme A, a hydrogen Ion and a TDP-Fuc4NAc. Undecaprenyl N-acetyl-glucosaminyl-N-acetyl-mannosaminuronate-4-acetamido-4,6-dideoxy-D-galactose pyrophosphate then interacts with a TDP--Fuc4NAc through a 4-acetamido-4,6-dideoxy-D-galactose transferase resulting in a hydrogen ion, a dTDP and a Undecaprenyl N-acetyl-glucosaminyl-N-acetyl-mannosaminuronate-4-acetamido-4,6-dideoxy-D-galactose pyrophosphate. This compound is then transported through a protein wzxE into the periplasmic space so that it can be incorporated into the outer membrane.

Steps:
1. Thymidine 5'-triphosphate + Hydrogen Ion + Glucose 1-phosphate => dTDP-D-glucose + Pyrophosphate; catalyst: dTDP-glucose pyrophosphorylase 2 (rffH); EC 2.7.7.24
2. dTDP-D-glucose => Water + dTDP-4-dehydro-6-deoxy-D-glucose; catalyst: dTDP-glucose 4,6-dehydratase 2 (rffG); EC 4.2.1.46
3. L-Glutamic acid + dTDP-4-dehydro-6-deoxy-D-glucose => dTDP-thomosamine + Oxoglutaric acid; catalyst: dTDP-4-dehydro-6-deoxy-D-glucose transaminase (wecE); EC 2.6.1.59
4. dTDP-thomosamine + Acetyl-CoA => Coenzyme A + TDP-Fuc4NAc + Hydrogen Ion; catalyst: Lipopolysaccharide biosynthesis protein rffC (rffC); EC 2.3.1.210
5. Thymidine 5'-triphosphate + Hydrogen Ion + Glucose 1-phosphate => dTDP-D-glucose + Pyrophosphate; catalyst: dTDP-glucose pyrophosphorylase (rfbA); EC 2.7.7.24
6. Uridine diphosphate-N-acetylglucosamine + di-trans,octa-cis-undecaprenyl phosphate => N-acetyl-α-D-glucosaminyl-diphospho-ditrans,octacis-undecaprenol + Uridine 5'-monophosphate; catalyst: undecaprenyl-phosphate α-N-acetylglucosaminyl transferase (wecA); EC 2.7.8.33
7. N-acetyl-α-D-glucosaminyl-diphospho-ditrans,octacis-undecaprenol + UDP-ManNAcA => Hydrogen Ion + Uridine 5'-diphosphate + Undecaprenyl N-acetyl-glucosaminyl-N-acetyl-mannosaminuronate pyrophosphate; catalyst: Probable UDP-N-acetyl-D-mannosaminuronic acid transferase (rffM); EC 2.4.1.180
8. TDP-Fuc4NAc + Undecaprenyl N-acetyl-glucosaminyl-N-acetyl-mannosaminuronate pyrophosphate => Hydrogen Ion + Undecaprenyl N-acetyl-glucosaminyl-N-acetyl-mannosaminuronate-4-acetamido-4,6-dideoxy-D-galactose pyrophosphate + dTDP; catalyst: 4-alpha-L-fucosyltransferase (wecF); EC 2.4.1.325
9. Transport: Undecaprenyl N-acetyl-glucosaminyl-N-acetyl-mannosaminuronate-4-acetamido-4,6-dideoxy-D-galactose pyrophosphate [Cytosol] => Undecaprenyl N-acetyl-glucosaminyl-N-acetyl-mannosaminuronate-4-acetamido-4,6-dideoxy-D-galactose pyrophosphate [Periplasmic Space]; transporter: Protein wzxE (wzxE)

Linked pathways:
Secondary Metabolites: Methylerythritol Phosphate and Polyisoprenoid Biosynthesis (SMP0000974) via di-trans,octa-cis-undecaprenyl phosphate; Amino Sugar and Nucleotide Sugar Metabolism I (SMP0000905) via UDP-ManNAcA; Galactose Degradation/Leloir Pathway (SMP0000903) via Glucose 1-phosphate

Proteins:
Undecaprenyl-phosphate alpha-N-acetylglucosaminyl 1-phosphate transferase (wecA, P0AC78); Lipopolysaccharide biosynthesis protein rffA (wecE, P27833); dTDP-glucose 4,6-dehydratase 2 (rffG, P27830); Probable UDP-N-acetyl-D-mannosaminuronic acid transferase (rffM, P27836); Protein wzxE (wzxE, P0AAA7); 4-alpha-L-fucosyltransferase (wecF, P56258); Lipopolysaccharide biosynthesis protein rffC (rffC, P27832); dTDP-glucose pyrophosphorylase 2 (rffH, P61887); dTDP-glucose pyrophosphorylase (rfbA, P37744)

Metabolites:
Acetyl-CoA; Coenzyme A; Glucose 1-phosphate; Hydrogen Ion; L-Glutamic acid; N-acetyl-α-D-glucosaminyl-diphospho-ditrans,octacis-undecaprenol; Oxoglutaric acid; Pyrophosphate; TDP-Fuc4NAc; Thymidine 5'-triphosphate; UDP-ManNAcA; Undecaprenyl N-acetyl-glucosaminyl-N-acetyl-mannosaminuronate pyrophosphate; Undecaprenyl N-acetyl-glucosaminyl-N-acetyl-mannosaminuronate-4-acetamido-4,6-dideoxy-D-galactose pyrophosphate; Uridine 5'-diphosphate; Uridine 5'-monophosphate; Uridine diphosphate-N-acetylglucosamine; Water; dTDP; dTDP-4-dehydro-6-deoxy-D-glucose; dTDP-D-glucose; dTDP-thomosamine; di-trans,octa-cis-undecaprenyl phosphate

References:
PMID 9811644, PMID 2166030, PMID 1722555, PMID 1730666, PMID 11024259, PMID 1379743, PMID 9278503, PMID 16738553, PMID 11673418, PMID 8366065, PMID 16397293, PMID 12621029